SH3GLB1 (SH3-domain GRB2-like endophilin B1)
Signalling relations curated in SPIKE. Organism: Homo sapiens.

- Member of: BIF-1 BECLIN 1 (complex); Beclin-1 complex (complex); Class III PI3K (complex)
- Upstream: UVRAG activates (+) SH3GLB1 by physical interaction [Takahashi 2007, PMID 17891140]
- Downstream: SH3GLB1 activates (+) UVRAG by physical interaction [Takahashi 2008, PMID 18032918]
- Downstream: SH3GLB1 activates (+) PIK3C3 by indirect [Takahashi 2007, PMID 17891140]
- Downstream: SH3GLB1 activates (+) Autophagosome by physical interaction [Takahashi 2008, PMID 18032918]
- Downstream: SH3GLB1 activates (+) the regulation of Atg9 membranes by TGN, acting on TGN. promotes fission via the BAR domain [Takahashi 2011, PMID 21068542]
- Downstream: SH3GLB1 activates (+) the regulation of ATG9A by hVps34 Complex II, acting on UVRAG. As part of the Vps34 complex II, Bif1 thru its BAR domain promotes membrane curvature to facilitate fission of Atg9-containing vesicles from the Golgi [Takahashi 2011, PMID 21068542]
- Downstream: SH3GLB1 activates (+) BAX by physical interaction [Takahashi 2005, PMID 16227588] [Cuddeback 2001, PMID 11259440]
- Downstream: SH3GLB1 activates (+) BAK1 by physical interaction [Takahashi 2005, PMID 16227588]
- Interacts with: CUL2 (IP) [PMID 20562859]; BAX (IP) [PMID 16189514]; USP7 (IP) [PMID 20562859]; ADAM15 [PMID 16374509]